Causal activity model. Organism: Mus musculus.

1. activity of Fabp1 [PMID 26116377]
   is causally upstream of or within step 2 (lipid metabolic process) [PMID 26116377]

2. lipid metabolic process
   occurs in: liver [PMID 26116377]
   female mice

3. activity of Fabp1 [PMID 26116377]
   is causally upstream of or within step 4 (lipid metabolic process) [PMID 26116377]

4. lipid metabolic process
   occurs in: liver [PMID 26116377]
   female mice

5. activity of Scp2 [PMID 26116377]
   is causally upstream of or within step 6 (cholesterol metabolic process) [PMID 26116377]

6. cholesterol metabolic process
   occurs in: liver [PMID 26116377]
   female mice

7. activity of Scp2 [PMID 26116377]
   is causally upstream of or within step 8 (cholesterol metabolic process) [PMID 26116377]

8. cholesterol metabolic process
   occurs in: liver [PMID 26116377]
   female mice

9. activity of Scp2 [PMID 26116377]
   is causally upstream of or within step 10 (fatty acid metabolic process) [PMID 26116377]

10. fatty acid metabolic process
   occurs in: liver [PMID 26116377]
   female mice

11. activity of Scp2 [PMID 26116377]
   is causally upstream of or within step 12 (phospholipid metabolic process) [PMID 26116377]

12. phospholipid metabolic process
   occurs in: liver [PMID 26116377]
   female mice

13. activity of Scp2 [PMID 26116377]
   is causally upstream of or within step 14 (lipid metabolic process) [PMID 26116377]

14. lipid metabolic process
   occurs in: serum [PMID 26116377]
   female mice

15. activity of Scp2 [PMID 26116377]
   is causally upstream of or within step 16 (triglyceride metabolic process) [PMID 26116377]

16. triglyceride metabolic process
   occurs in: serum [PMID 26116377]
   female mice

17. activity of Fabp1 [PMID 26116377]
   is causally upstream of or within step 18 (gene expression) [PMID 26116377]

18. gene expression
   occurs in: liver [PMID 26116377]
   female mice

19. activity of Scp2 [PMID 26116377]
   is causally upstream of or within step 20 (gene expression) [PMID 26116377]

20. gene expression
   occurs in: liver [PMID 26116377]
   female mice

Gene products: Fabp1, Scp2

Model: Fabp1, Scp2 mouse PMID:26116377